Organism: Homo sapiens
EC: 2.7.11.1
Location: Nucleus; Cytoplasm
General function: Involved in protein kinase activity
Specific function: Phosphorylates RS domain-containing proteins, such as SFRS1 and SFRS2 on serine residues. Role in spliceosome assembly and in mediating the trafficking of splicing factors. Appears to mediate HBV core protein phosphorylation which is a prerequisite for pregenomic RNA encapsidation into viral capsids
Domains: Pkinase (PF00069)

Associated metabolites
Magnesium; Adenosine triphosphate; ADP

Gene Ontology
Function: protein serine/threonine kinase activity; protein kinase activity; adenyl ribonucleotide binding; binding; catalytic activity; transferase activity; transferase activity, transferring phosphorus-containing groups; kinase activity; nucleoside binding; purine nucleoside binding; adenyl nucleotide binding; atp binding
Process: cellular metabolic process; metabolic process; phosphorus metabolic process; phosphate metabolic process; phosphorylation; protein amino acid phosphorylation

References
PMID 15489334, PMID 15592455, PMID 18669648, PMID 19690332, PMID 18691976, PMID 19413330, PMID 12853948, PMID 17344846, PMID 12134018, PMID 9472028

Protein: Serine/threonine-protein kinase SRPK2 (gene SRPK2, UniProt P78362, HMDBP08814, locus 7q22-q31.1); also called SFRS protein kinase 2, SR-protein-specific kinase 2, Serine/arginine-rich protein-specific kinase 2